Vax1 (MGI:MGI:1277163)
Organism: Mus musculus
Type: Gene Ontology causal activity model

Annotated activities:
- Vax1 has DNA-binding transcription factor activity [mutant phenotype: PMID 10601035]
- Vax1 has chromatin DNA binding; input Pax6 [direct assay: PMID 15905411]
- Vax1 acts causally upstream of or within neuron migration (occurs in telencephalon; results in movement of CNS neuron (sensu Vertebrata)) [mutant phenotype: PMID 15280216]
- Vax1 acts causally upstream of or within cell differentiation (occurs in brain subventricular zone; results in acquisition of features of ependymal cell) [mutant phenotype: PMID 15590934]
- Vax1 acts causally upstream of or within brain development [mutant phenotype: PMID 10601036]
- Vax1 acts causally upstream of or within skeletal muscle cell differentiation [mutant phenotype: PMID 22147266]
- Vax1 acts causally upstream of or within neuron migration (occurs in olfactory lobe; results in movement of CNS neuron (sensu Vertebrata)) [mutant phenotype: PMID 15590934]
- Vax1 acts causally upstream of or within camera-type eye development (results in development of eye) [genetic interaction: PMID 15905411]
- Vax1 acts causally upstream of or within roof of mouth development (results in development of secondary palate) [mutant phenotype: PMID 10601035]
- Vax1 acts causally upstream of or within negative regulation of transcription by RNA polymerase II [genetic interaction: PMID 15905411]
- Vax1 acts causally upstream of or within central nervous system development [mutant phenotype: PMID 10601036]
- Vax1 acts causally upstream of or within negative regulation of neuroblast proliferation [mutant phenotype: PMID 15590934]
- Vax1 acts causally upstream of or within neuron migration (occurs in telencephalon ventricular layer; results in movement of CNS neuron (sensu Vertebrata)) [mutant phenotype: PMID 15590934]
- Vax1 acts causally upstream of or within axon guidance [mutant phenotype: PMID 10601035]
- Vax1 acts causally upstream of or within cell differentiation (occurs in brain subventricular zone; results in acquisition of features of astrocyte) [mutant phenotype: PMID 15590934]
- Vax1 acts causally upstream of or within nervous system development (results in development of cerebral cortex) [mutant phenotype: PMID 15280216]
Other statements:
- Vax1 (located in nucleus (part of eye)) [direct assay: PMID 17043310]
- Vax1 (located in nucleus (part of retina)) [direct assay: PMID 17043310]